Relations of Homo sapiens MTHFD2 in Comparative Toxicogenomics Database, through Pathway Commons
Gene-to-gene relations here were derived automatically, often by joining two papers through a shared chemical. They need not mean that one gene acts on the other.

MTHFD2 has its expression controlled by FGF2 [PMID 37664457]; NOG [PMID 27188386]; PPARA [PMID 19710929].
MTHFD2 is affected by 17beta-estradiol [PMID 20823114]; 2,3,7,8-tetrachlorodibenzodioxine [PMID 19933214, 20106945, 21496263, 21632981, 26290441, 29704546 and 2 more]; 2-methylcholine [PMID 21179406]; 4-hydroxyphenyl retinamide [PMID 16570282]; 5-azacytidine [PMID 20823114]; Arsenic Trioxide [PMID 24356939]; CH-223191 [PMID 29704546]; Copper [PMID 30911355]; Delta(9)-tetrahydrocannabinol [PMID 29691375]; L-ascorbic acid [PMID 19197388]; N(alpha)-methyl-L-tryptophan [PMID 31054353]; N-methyl-4-phenylpyridinium [PMID 24810058, 28801915]; S-(1,2-dichlorovinyl)-L-cysteine [PMID 33725128]; Silver [PMID 26014281]; T-2 toxin [PMID 26141394, 31863870]; Zinc deficiency [PMID 18593933]; acrylamide [PMID 28959563, 32763439]; aflatoxin B1 [PMID 20106945]; all-trans-retinoic acid [PMID 23724009, 33167477]; amiodarone [PMID 36586010]; antimycin A [PMID 33512557]; atrazine [PMID 22378314]; azaspiracid [PMID 28939011]; azoxystrobin [PMID 33512557]; benzo[a]pyrene [PMID 19770486, 20106945, 21569818, 21632981, 24356939, 26238291 and 3 more].
MTHFD2 is affected by benzo[a]pyrene diol epoxide I [PMID 26238291]; bexarotene [PMID 17178900]; bisphenol A [PMID 25181051, 26063408, 29275510, 30248606, 30816183, 30903817 and 3 more]; bucladesine [PMID 20823114]; butan-1-ol [PMID 29432896]; carbamazepine [PMID 24752500, 25979313]; chelator [PMID 30911355]; chloropicrin [PMID 26352163]; cisplatin [PMID 27594783, 30871063]; copper(II) sulfate [PMID 19549813]; coumarin [PMID 35688186]; crocidolite asbestos [PMID 25757056, 29523930]; cyclophosphamide [PMID 24356939]; cyclosporin A [PMID 20106945, 21632981, 25224403, 25562108, 27989131, 33631201]; deguelin [PMID 33512557]; deoxynivalenol [PMID 31863870]; diclofenac [PMID 24752500]; disodium selenite [PMID 24383545]; diuron [PMID 35967413]; dorsomorphin [PMID 27188386]; doxorubicin [PMID 29803840]; entinostat [PMID 27188386]; fenpyroximate [PMID 33512557]; hexachlorocyclohexane [PMID 24356939]; ivermectin [PMID 32959892].
MTHFD2 is affected by lamivudine [PMID 15784690]; leflunomide [PMID 28988120]; medroxyprogesterone acetate [PMID 20823114]; methylmercury chloride [PMID 23179753, 26272509, 27188386, 28001369]; nickel atom [PMID 24768652, 25583101]; nickel dichloride [PMID 17312168]; ozone [PMID 35430440]; paracetamol [PMID 17562736, 21420995, 25704631, 30723492, 32479839, 33387578]; perfluorooctanoic acid [PMID 26879310]; picoxystrobin [PMID 33512557]; pirinixic acid [PMID 19710929]; potassium dichromate [PMID 23718831]; progesterone [PMID 18037150]; pyrimidifen [PMID 33512557]; quinoline [PMID 18645022]; rotenone [PMID 33512557]; silicon dioxide [PMID 25895662]; sodium arsenite [PMID 22700541, 28589171, 29301061, 32844245, 33939924]; sulindac [PMID 11906190]; sulindac sulfide [PMID 12734198]; sunitinib [PMID 31533062]; tebufenpyrad [PMID 33512557]; temozolomide [PMID 31758290]; thapsigargin [PMID 22378314, 29453283]; thifluzamide [PMID 33512557].
MTHFD2 is affected by triclosan [PMID 30510588]; tunicamycin [PMID 22378314, 29453283, 33545341, 36586010]; valproic acid [PMID 17292431, 17963808, 19101580, 23179753, 25979313, 27188386]; zidovudine [PMID 15784690].
MTHFD2 is in a complex with CAPRIN1.